SynGO synapse annotation of Ap1g1
Organism: Rattus norvegicus
Type: Gene Ontology causal activity model
Rationale: In figure 5, the authors use hippocampal neurons transfected with shRNAs targeting AP-1 (I checked the methods section and although they are never really clear, a blast shows that the shRNA targets the sigma subunit of AP-1. They then stimulate with 300 APs at 10 Hz (this will drive bulk endocytosis). AP-1 (sigma 1) knockdown decreases endosome driven bulk endocytosis. On the invesigated protein: Double-checking the annotated protein, I find that the AP1 protein studied in this paper is most likely AP1-gamma (and not AP1-sigma). From M&M: "The shRNA for AP-1 γ subunit (rat), AP-3 δ subunit (rat) were designed from following oligonucleotides. shRNA AP-1, 5'-GCGCCTGTACAAGGCAATT-3';" nucleotide BLAST analysis of this shRNA confirms this is AP1G1: https://www.ncbi.nlm.nih.gov/nuccore/NM_134460.1 ( you can manually confirm the "GCGCCTGTACAAGGCAATT" shRNA match @ https://www.ncbi.nlm.nih.gov/nuccore/NM_134460.1?report=fasta ) 13/11/2017 Pim - I manually validated the BLAST search above. No other rat AP1 subunits match this shRNA sequence.. Experimental description: From the methods, "Hippocampal neurons derived from E-18 pregnant Sprague Dawley female rats...".

Annotated activities:
1. activity of Ap1g1 [PMID 27534442]
   part of: synaptic vesicle endocytosis (occurs in hippocampal formation) [PMID 27534442]

Gene products: Ap1g1